Pathway figure: Proposed schematic representation of the progression from inflammation to fibrosis in heart tissue following exposure to an external pathogen
Paper: Assessing the Anti-Inflammatory and Antioxidant Activity of Mangiferin in Murine Model for Myocarditis: Perspectives and Challenges. Alexandra Popa, et al. Int J Mol Sci. 2024 Sep;25(18). PMC11432486, F1

Caption: A proposed schematic representation of the progression from inflammation to fibrosis in heart tissue following exposure to an external pathogen. Dendritic cells recognize the pathogen, triggering the activation of the nuclear factor (NF)-κB/p50 signaling pathway, leading to the expression of type I interferon (IFN-α/β) genes. This interaction further activates T helper (Th) cells, with Th1 promoting inflammation via cytokines such as IFN-γ and Th2, mediating anti-inflammatory responses through interleukin (IL)-6, IL-23, transforming growth factor (TGF)-β, and Th17, contributing to chronic inflammation and fibrosis. Macrophages also amplify the inflammatory response through cytokine release. Mangiferin inhibits the NF-κB pathway, thereby reducing immune cell activation. Trolox reduces oxidative stress by decreasing reactive oxygen species (ROS) and preventing apoptosis, while Prednisone is used to decrease inflammation. Additionally, the activation of receptor tyrosine kinases (RTKs) initiates the PI3K/Akt pathway, driving cell growth, proliferation, and angiogenesis, ultimately leading to tissue remodeling and fibrosis
